activation of CCAAT/enhancer-binding protein alpha
Key event 1448, AOP-Wiki

Level of organisation: Molecular
Downstream events: Activation of specific nuclear receptors, PPAR-gamma activation; increased adipogenesis

Part of:
- Epigenetic modification of PPARG leading to adipogenesis (AOP 72, as key event)